# modzatinib
Type: synthetic organic

Targets:
IL2 inducible T cell kinase [ITK] (inhibitor, inhibition; pIC50 9.7; human; PMID 40023606)
Janus kinase 3 [JAK3] (inhibitor, inhibition; pIC50 9.3; human; PMID 40023606)
TXK tyrosine kinase [TXK] (inhibitor, inhibition; pIC50 9.1; human; PMID 40023606)